Tetrahydrofolate interconversion in Paraburkholderia xenovorans (strain LB400)

Class: One-carbon metabolism

Member: Bifunctional protein FolD, gene folD (Bxeno_A2881), UniProt Q13WX0, EC 1.5.1.5, 3.5.4.9
  (6R)-5,10-methylene-5,6,7,8-tetrahydrofolate + NADP(+) = (6R)-5,10-methenyltetrahydrofolate + NADPH [RHEA:22812]
  (6R)-5,10-methenyltetrahydrofolate + H2O = (6R)-10-formyltetrahydrofolate + H(+) [RHEA:23700]
  Evidence for the pathway: by sequence model
